MNXR196147: L-glucitol:NAD+ 2-oxidoreductase

Reaction: NADH + L-fructofuranose + H(+) = L-glucitol + NAD(+)
Mass and charge balanced.
EC numbers: 1.1.1.15 (D-iditol 2-dehydrogenase)

The same reaction in each source database:
- KEGG R08536 (L-glucitol:NAD+ 2-oxidoreductase): L-Glucitol + NAD+ <=> L-Fructose + NADH + H+
- ModelSEED rxn12177 (L-Glucitol:NAD+ 2-oxidoreductase; R08536): NAD + D-Gulitol = NADH + H+ + L-Fructose
